Organisms with evidence: not recorded in this copy
Source: MetaCyc
The source copy stores no step order; order and directions below are inferred from shared metabolites.

Reaction steps:
1. D-carnitine + NAD+ <=> 3-dehydrocarnitine + NADH + H+ (EC 1.1.1.254)
   enzyme: D-carnitine dehydrogenase, gene not recorded (protein D-carnitine dehydrogenase subunit); activated by Mg2+ (allosteric); inhibited by Hg2+, p-chloromercuribenzoate, N-ethylmaleimide, Cu2+, Ag+
2. acetyl-CoA + 3-dehydrocarnitine => betainyl-CoA + acetoacetate (EC 2.3.1.M85)
   enzyme: 3-dehydrocarnitine cleavage enzyme, gene not recorded
3. betainyl-CoA + H2O => glycine betaine + coenzyme A + H+ (EC 3.1.2.M6)
   enzyme: betainyl-CoA thioesterase, gene not recorded

Pathway name: D-carnitine degradation I

Identifier: PWY-7471
Pathway class: D-Carnitine Degradation
Expected taxonomic range: Pseudomonadota
Key reactions: D-carnitine dehydrogenase
